Kinetic measurements of one enzymatic reaction
Streptomyces hygroscopicus: phosphinothricin acetyltransferase (EC 2.3.1.183), bar (P16426). Source: Characterization of the herbicide-resistance gene bar from Streptomyces hygroscopicus (PMID 16453790).
  - forward direction; recombinant; pH 7.5, 22 °C; Km(L-Methionine sulfoximine) 0.036 M, concentration(Acetyl-CoA) 0.0001 M

Reaction: Acetyl-CoA + L-Methionine sulfoximine <-> Coenzyme A + N-Acetyl-L-methionine sulfoximine (SABIO-RK)
MetaNetX Reaction: MNXR172539